EC 3.6.1.56: 2-hydroxy-dATP diphosphatase

Other names: (2'-deoxy) ribonucleoside 5'-triphosphate pyrophosphohydrolase; oxidized purine nucleoside triphosphatase
Class: Hydrolases (EC 3.-.-.-) > Acting on acid anhydrides (EC 3.6.-.-) > In phosphorus-containing anhydrides (EC 3.6.1.-)
Reaction catalysed:
- 2-oxo-dATP + H2O = 2-oxo-dAMP + diphosphate + H(+)
Rhea reactions: 2-oxo-dATP + H2O = 2-oxo-dAMP + diphosphate + H(+) (RHEA:31583)
Comments:
- The enzyme hydrolyzes oxidized purine nucleoside triphosphates such as 2-hydroxy-dATP, thereby preventing their misincorporation into DNA.
- It can also recognize 8-oxo-dGTP and 8-oxo-dATP, but with lower efficiency (cf. EC 3.6.1.55).
Cofactors recorded on its proteins: Mg(2+) (6), Mn(2+) (1)

Swiss-Prot proteins (6 in 6 organisms):
- Canis lupus familiaris (Dog) (Canis familiaris): NUDT1 (F1P963)
- Danio rerio (Zebrafish) (Brachydanio rerio): nudt1 (Q7ZWC3)
- Homo sapiens (Human): NUDT1 (P36639)
- Mus musculus (Mouse): Nudt1 (P53368)
- Rattus norvegicus (Rat): Nudt1 (P53369)
- Saccharomyces cerevisiae (strain ATCC 204508 / S288c) (Baker's yeast): PCD1 (Q12524)
